Zc3h7a: innate immunity interactions
Curated in InnateDB. Organism: Mus musculus.

- Zfp322a interacts with Zc3h7a (physical association; Zc3h7a dna). chromatin immunoprecipitation array, embryonic stem cell line, PMID 24550733